MNXR170132: reaction in the MetaNetX namespace

Reaction: deoxycholoyl-CoA + allocholate = deoxycholate + allocholoyl-CoA
Mass and charge balanced.

The same reaction in each source database:
- Rhea 53760: allocholate + deoxycholoyl-CoA = allocholoyl-CoA + deoxycholate
